PRL: pathway-derived functional interactions
Reactome functional interaction network. Organism: Homo sapiens.

PRL acts on [activation, same complex, shared input] JAK2, STAT5A.
PRL acts on [activation, shared input] GHR.
PRL acts on and is inhibited (-) by [activation, inhibition] PTPN1.
PRL is functionally linked, without direction, to [same complex, same reaction, shared input] BTRC, CUL1, RBX1, SH2B1, SKP1.
PRL is functionally linked, without direction, to [same complex, shared input] CSH1, ERBB4, GH1, GH2, HBEGF, PRLR, PTPN11, STAT5B.